1,4-alpha-glucan branching enzyme
KEGG ortholog K16149
EC: 2.4.1.18

Reactions catalysed
Amylose <=> Starch (R02110)

Pathways
Starch and sucrose metabolism (map00500)
Metabolic pathways (map01100)
Biosynthesis of secondary metabolites (map01110)

Modules
Trehalose biosynthesis, D-glucose-1P => trehalose (M00565)
Glycogen biosynthesis, glucose-1P => glycogen/starch (M00854)

Functional classification
Enzymes > 2. Transferases > 2.4  Glycosyltransferases > 2.4.1  Hexosyltransferases > 2.4.1.18  1,4-alpha-glucan branching enzyme

Genes in model organisms
Mycobacterium tuberculosis H37Rv: Rv3031
Synechocystis sp. PCC 6803: sll0735

Cross-references
COG: COG1543
GO: 0003844
CAZy: GH57

References
Chandra G et al. Unexpected and widespread connections between bacterial glycogen and trehalose metabolism. Microbiology 157:1565-72 (2011) doi:10.1099/mic.0.044263-0
